Organism: Homo sapiens
Category: Metabolic

Proteins
Cytochrome P450 3A4 (CYP3A4, P08684)

Compounds and other labels in the diagram
Bromazepam; Liver

Summary
Metabolites of Bromazepam are predicted with biotransformer.

References
PMID 35536252

Pathway: Bromazepam Predicted Metabolism Pathway new (PW175983)